Organism: Homo sapiens
Source: DisGeNet, disease

Members (3):
- CDH23, MYO7A, USH1G

Category: USHER SYNDROME, TYPE IA, FORMERLY